Equation: (19E)-geissoschizine + reduced [NADPH--hemoprotein reductase] + O2 = polyneuridine aldehyde + oxidized [NADPH--hemoprotein reductase] + 2 H2O + H(+)
Left side:
- (19E)-geissoschizine: CHEBI:17037; formula C21H24N2O3, charge 0; SMILES C/C=C1/CN2CCc3c([nH]c4ccccc34)[C@@H]2C[C@@H]1/C(=C/O)C(=O)OC
- reduced [NADPH--hemoprotein reductase]: GENERIC:11964; reactive part FMNH2 (CHEBI:57618)
- O2 [dioxygen]: CHEBI:15379; formula O2, charge 0; SMILES O=O
Right side:
- polyneuridine aldehyde: CHEBI:16829; formula C21H22N2O3, charge 0; SMILES C/C=C1/CN2[C@H]3Cc4c([nH]c5ccccc45)[C@@H]2C[C@H]1[C@@]3(C=O)C(=O)OC
- oxidized [NADPH--hemoprotein reductase]: GENERIC:11965; reactive part FMN (CHEBI:58210)
- H(+) [hydron]: CHEBI:15378; formula H, charge 1; SMILES [H+]
- 2 x H2O [water]: CHEBI:15377; formula H2O, charge 0; SMILES O
Reaction SMILES (left to right): [H][C@@]12C[C@H](/C(=C/O)C(=O)OC)/C(=C\C)CN1CCC1=C2NC2=CC=CC=C21.CC1=C(C)C=C2C(=C1)NC1=C(NC(=O)NC1=O)N2C[C@H](O)[C@H](O)[C@H](O)COP(=O)([O-])[O-].O=O>>[H]/C(C)=C1\CN2[C@@]3([H])C[C@@]1([H])[C@@](C=O)(C(=O)OC)[C@]2([H])CC1=C3NC2=CC=CC=C21.CC1=C(C)C=C2C(=C1)/N=C1/C(=O)[N-]C(=O)N=C1N2C[C@H](O)[C@H](O)[C@H](O)COP(=O)([O-])[O-].[H]O[H].[H]O[H].[H+]
Status: approved, chemically balanced.

Enzymes curated in Swiss-Prot (3 proteins, 2 organisms):
- Gelsemium sempervirens (Carolina jasmine) (Bignonia sempervirens): SBE (P0DO14; physiological direction left-to-right; experimental; PMID:29942076)
- Rauvolfia serpentina (Serpentine wood) (Ophioxylon serpentinum): SBE1 (P0DO13; physiological direction left-to-right; experimental; PMID:29942076); SBE2 (P0DXJ2; physiological direction left-to-right; by similarity)

Literature: PMID:29942076

Enzyme classification: EC 1.14.19.81, polyneuridine aldehyde synthase
Cross-references: MetaCyc RXN-8224; KEGG R05829
Rhea entry RHEA:58124.
